SynGO synapse annotation of Lin7c
GO-CAM causal activity model. Organism: Mus musculus.
Rationale: Immunostaining with PAN-MALS antibodies reveals partial colocaliziation with the presynaptic marker liprin-alpha-2 (Fig. 1D) and synaptophysin (Fig. 1E) and the postsynaptic marker PSD-95 (Fig. S2). MALS-3 is enriched in PSD fractions from rat brain (Fig. 1 C). Close inspection of Fig. S2 suggests a higher degree of colocalization with PSD-95 than with the presynaptic marker liprin-alpha-2. 28/01/2021 Dnyanada: - The term "synapse" was chosen as the paper shows colocalisation of MALS with both pre and postsynaptic markers. - Pan-MALS antibody used in this study does not distinguish between the different MALS isoforms as seen in Figure 4D, PMID:11104771.. Experimental description: Fig. 1 deals with mouse and rat material, but it is unclear, which species was used for Fig 1D,E and Fig. S2.
Gene products: Lin7c

Annotated activities:
1. activity of Lin7c [PMID 16186258]
   occurs in: synapse (part of glutamatergic synapse (part of hippocampal formation)) [PMID 16186258]